Zmiz1 (MGI:MGI:3040693)
GO-CAM causal activity model. Organism: Mus musculus.

Annotated activities:
- Zmiz1 acts causally upstream of or within cellular senescence [direct assay: PMID 15572682]
- Zmiz1 acts causally upstream of or within positive regulation of transcription by RNA polymerase II (input Fosl1) [mutant phenotype: PMID 17967885]
- Zmiz1 acts causally upstream of or within in utero embryonic development [mutant phenotype: PMID 17967885]
- Zmiz1 acts causally upstream of or within heart morphogenesis [mutant phenotype: PMID 17967885]
- Zmiz1 acts causally upstream of or within positive regulation of fibroblast proliferation [mutant phenotype: PMID 17967885]
- Zmiz1 acts causally upstream of or within developmental growth [mutant phenotype: PMID 17967885]
- Zmiz1 acts causally upstream of or within vasculogenesis [mutant phenotype: PMID 17967885]
- Zmiz1 acts causally upstream of or within artery morphogenesis [mutant phenotype: PMID 17967885]
- Zmiz1 acts causally upstream of or within vitellogenesis [mutant phenotype: PMID 17967885]